Curated chemical-gene interactions, Comparative Toxicogenomics Database
Organism: Mus musculus

Effects on cell and tissue processes:
- [Podophyllotoxin affects alcohol metabolic process] which results in increased abundance of the compound, in Heart (PMID 39706312)
- [Glucose affects amine metabolic process] which results in decreased abundance of the compound, in Islets of Langerhans (PMID 40638403)
- [[Glucose co-treated with imeglimin] affects amine metabolic process] which results in decreased abundance of the compound, in Islets of Langerhans (PMID 40638403)
- [1,3-butadiene affects glycosphingolipid metabolic process] which results in increased abundance of the compound, in Lung (PMID 34648870)
- [2-chloroethyl ethyl sulfide affects metabolic process] which results in increased abundance of the compound, in Plasma (PMID 34534560)
- [Ozone affects phospholipid metabolic process] which results in increased abundance of the compound, in Lung (PMID 37202362)
- Rosiglitazone inhibits the reaction [[Ozone affects phospholipid metabolic process] which results in increased abundance of the compound], in Lung (PMID 37202362)

Compound: phosphorylethanolamine (MeSH C005448)
